KTR2 (SGD:S000001769)
GO-CAM causal activity model. Organism: Saccharomyces cerevisiae S288C.

Annotated activities:
- KTR2 has mannosyltransferase activity [PMID 8631921]
- KTR2 acts in protein N-linked glycosylation [PMID 8631921]
- KTR2 acts in cell wall mannoprotein biosynthetic process [PMID 8631921]
Other statements:
- KTR2 (located in Golgi apparatus) [PMID 8631921]